Curated chemical-gene interactions, Comparative Toxicogenomics Database (part 5 of 5)
Organism: Homo sapiens

- [4-(2-(5,6,7,8-tetrahydro-5,5,8,8-tetramethyl-2-naphthalenyl)-1-propenyl)benzoic acid co-treated with the compound co-treated with 3-(4-pyridyl)-1H-indole co-treated with Hydrocortisone co-treated with EGF protein co-treated with FGF9 protein] results in increased expression of MPZL1 mRNA (PMID 34480604)
- [4-(2-(5,6,7,8-tetrahydro-5,5,8,8-tetramethyl-2-naphthalenyl)-1-propenyl)benzoic acid co-treated with the compound co-treated with 3-(4-pyridyl)-1H-indole co-treated with Hydrocortisone co-treated with EGF protein co-treated with FGF9 protein] results in increased expression of NR2F1 mRNA (PMID 34480604)
- [4-(2-(5,6,7,8-tetrahydro-5,5,8,8-tetramethyl-2-naphthalenyl)-1-propenyl)benzoic acid co-treated with the compound co-treated with 3-(4-pyridyl)-1H-indole co-treated with Hydrocortisone co-treated with EGF protein co-treated with FGF9 protein] results in increased expression of NR2F2 mRNA (PMID 34480604)
- [4-(2-(5,6,7,8-tetrahydro-5,5,8,8-tetramethyl-2-naphthalenyl)-1-propenyl)benzoic acid co-treated with the compound co-treated with 3-(4-pyridyl)-1H-indole co-treated with Hydrocortisone co-treated with EGF protein co-treated with FGF9 protein] results in increased expression of PDE1A mRNA (PMID 34480604)
- [4-(2-(5,6,7,8-tetrahydro-5,5,8,8-tetramethyl-2-naphthalenyl)-1-propenyl)benzoic acid co-treated with the compound co-treated with 3-(4-pyridyl)-1H-indole co-treated with Hydrocortisone co-treated with EGF protein co-treated with FGF9 protein] results in increased expression of RARA mRNA (PMID 34480604)
- [4-(2-(5,6,7,8-tetrahydro-5,5,8,8-tetramethyl-2-naphthalenyl)-1-propenyl)benzoic acid co-treated with the compound co-treated with 3-(4-pyridyl)-1H-indole co-treated with Hydrocortisone co-treated with EGF protein co-treated with FGF9 protein] results in increased expression of RBM20 mRNA (PMID 34480604)
- [4-(2-(5,6,7,8-tetrahydro-5,5,8,8-tetramethyl-2-naphthalenyl)-1-propenyl)benzoic acid co-treated with the compound co-treated with 3-(4-pyridyl)-1H-indole co-treated with Hydrocortisone co-treated with EGF protein co-treated with FGF9 protein] results in increased expression of RRAD mRNA (PMID 34480604)
- [4-(2-(5,6,7,8-tetrahydro-5,5,8,8-tetramethyl-2-naphthalenyl)-1-propenyl)benzoic acid co-treated with the compound co-treated with 3-(4-pyridyl)-1H-indole co-treated with Hydrocortisone co-treated with EGF protein co-treated with FGF9 protein] results in increased expression of SEMA3C mRNA (PMID 34480604)
- [4-(2-(5,6,7,8-tetrahydro-5,5,8,8-tetramethyl-2-naphthalenyl)-1-propenyl)benzoic acid co-treated with the compound co-treated with 3-(4-pyridyl)-1H-indole co-treated with Hydrocortisone co-treated with EGF protein co-treated with FGF9 protein] results in increased expression of SH3BP5 mRNA (PMID 34480604)
- [4-(2-(5,6,7,8-tetrahydro-5,5,8,8-tetramethyl-2-naphthalenyl)-1-propenyl)benzoic acid co-treated with the compound co-treated with 3-(4-pyridyl)-1H-indole co-treated with Hydrocortisone co-treated with EGF protein co-treated with FGF9 protein] results in increased expression of SQSTM1 mRNA (PMID 34480604)
- [4-(2-(5,6,7,8-tetrahydro-5,5,8,8-tetramethyl-2-naphthalenyl)-1-propenyl)benzoic acid co-treated with the compound co-treated with 3-(4-pyridyl)-1H-indole co-treated with Hydrocortisone co-treated with EGF protein co-treated with FGF9 protein] results in increased expression of STMN2 mRNA (PMID 34480604)
- [4-(2-(5,6,7,8-tetrahydro-5,5,8,8-tetramethyl-2-naphthalenyl)-1-propenyl)benzoic acid co-treated with the compound co-treated with 3-(4-pyridyl)-1H-indole co-treated with Hydrocortisone co-treated with EGF protein co-treated with FGF9 protein] results in increased expression of TBX2 mRNA (PMID 34480604)
- [4-(2-(5,6,7,8-tetrahydro-5,5,8,8-tetramethyl-2-naphthalenyl)-1-propenyl)benzoic acid co-treated with the compound co-treated with 3-(4-pyridyl)-1H-indole co-treated with Hydrocortisone co-treated with EGF protein co-treated with FGF9 protein] results in increased expression of TFAP2A mRNA (PMID 34480604)
- [4-(2-(5,6,7,8-tetrahydro-5,5,8,8-tetramethyl-2-naphthalenyl)-1-propenyl)benzoic acid co-treated with the compound co-treated with 3-(4-pyridyl)-1H-indole co-treated with Hydrocortisone co-treated with EGF protein co-treated with FGF9 protein] results in increased expression of TFAP2B mRNA (PMID 34480604)
- [4-(2-(5,6,7,8-tetrahydro-5,5,8,8-tetramethyl-2-naphthalenyl)-1-propenyl)benzoic acid co-treated with the compound co-treated with 3-(4-pyridyl)-1H-indole co-treated with Hydrocortisone co-treated with EGF protein co-treated with FGF9 protein] results in increased expression of TF mRNA (PMID 34480604)
- [4-(2-(5,6,7,8-tetrahydro-5,5,8,8-tetramethyl-2-naphthalenyl)-1-propenyl)benzoic acid co-treated with the compound co-treated with 3-(4-pyridyl)-1H-indole co-treated with Hydrocortisone co-treated with EGF protein co-treated with FGF9 protein] results in increased expression of TXNRD1 mRNA (PMID 34480604)
- [4-(2-(5,6,7,8-tetrahydro-5,5,8,8-tetramethyl-2-naphthalenyl)-1-propenyl)benzoic acid co-treated with the compound co-treated with 3-(4-pyridyl)-1H-indole co-treated with Hydrocortisone co-treated with EGF protein co-treated with FGF9 protein] results in increased expression of VCAM1 mRNA (PMID 34480604)
- [4-(2-(5,6,7,8-tetrahydro-5,5,8,8-tetramethyl-2-naphthalenyl)-1-propenyl)benzoic acid co-treated with the compound co-treated with 3-(4-pyridyl)-1H-indole co-treated with Hydrocortisone co-treated with EGF protein co-treated with FGF9 protein] results in increased expression of VGLL1 mRNA (PMID 34480604)
- [4-(2-(5,6,7,8-tetrahydro-5,5,8,8-tetramethyl-2-naphthalenyl)-1-propenyl)benzoic acid co-treated with the compound co-treated with 3-(4-pyridyl)-1H-indole co-treated with Hydrocortisone co-treated with EGF protein co-treated with FGF9 protein] results in increased expression of ZFAND2A mRNA (PMID 34480604)
- [the compound co-treated with 4-(5-benzo(1,3)dioxol-5-yl-4-pyridin-2-yl-1H-imidazol-2-yl)benzamide] results in increased expression of EYA1 mRNA (PMID 31711903)
- Tretinoin inhibits the reaction [[the compound co-treated with 4-(5-benzo(1,3)dioxol-5-yl-4-pyridin-2-yl-1H-imidazol-2-yl)benzamide] results in increased expression of EYA1 mRNA] (PMID 31711903)
- 4-(5-benzo(1,3)dioxol-5-yl-4-pyridin-2-yl-1H-imidazol-2-yl)benzamide promotes the reaction [the compound results in increased expression of FGF8 mRNA] (PMID 31711903)
- [4-(5-benzo(1,3)dioxol-5-yl-4-pyridin-2-yl-1H-imidazol-2-yl)benzamide co-treated with Tretinoin] inhibits the reaction [the compound results in increased expression of FOXA1 mRNA] (PMID 31711903)
- 4-(5-benzo(1,3)dioxol-5-yl-4-pyridin-2-yl-1H-imidazol-2-yl)benzamide inhibits the reaction [the compound results in increased expression of FOXA1 mRNA] (PMID 31711903)
- [the compound co-treated with 4-(5-benzo(1,3)dioxol-5-yl-4-pyridin-2-yl-1H-imidazol-2-yl)benzamide] results in increased expression of FOXC2 mRNA (PMID 31711903)
- Tretinoin inhibits the reaction [[the compound co-treated with 4-(5-benzo(1,3)dioxol-5-yl-4-pyridin-2-yl-1H-imidazol-2-yl)benzamide] results in increased expression of FOXC2 mRNA] (PMID 31711903)
- [4-(5-benzo(1,3)dioxol-5-yl-4-pyridin-2-yl-1H-imidazol-2-yl)benzamide co-treated with Tretinoin] inhibits the reaction [the compound results in increased expression of GATA6 mRNA] (PMID 31711903)
- 4-(5-benzo(1,3)dioxol-5-yl-4-pyridin-2-yl-1H-imidazol-2-yl)benzamide inhibits the reaction [the compound results in increased expression of GATA6 mRNA] (PMID 31711903)
- the compound inhibits the reaction [SC-66 compound results in decreased phosphorylation of GSK3B protein] (PMID 34687144)
- 4-(5-benzo(1,3)dioxol-5-yl-4-pyridin-2-yl-1H-imidazol-2-yl)benzamide promotes the reaction [the compound results in increased expression of HES7 mRNA] (PMID 31711903)
- Tretinoin inhibits the reaction [4-(5-benzo(1,3)dioxol-5-yl-4-pyridin-2-yl-1H-imidazol-2-yl)benzamide promotes the reaction [the compound results in increased expression of HES7 mRNA]] (PMID 31711903)
- [the compound co-treated with 4-(5-benzo(1,3)dioxol-5-yl-4-pyridin-2-yl-1H-imidazol-2-yl)benzamide] results in increased expression of HOXB1 mRNA (PMID 31711903)
- [the compound co-treated with 4-(5-benzo(1,3)dioxol-5-yl-4-pyridin-2-yl-1H-imidazol-2-yl)benzamide] results in increased expression of HOXB3 mRNA (PMID 31711903)
- 4-(5-benzo(1,3)dioxol-5-yl-4-pyridin-2-yl-1H-imidazol-2-yl)benzamide affects the reaction [the compound results in increased expression of HOXB5 mRNA] (PMID 31711903)
- Tretinoin affects the reaction [4-(5-benzo(1,3)dioxol-5-yl-4-pyridin-2-yl-1H-imidazol-2-yl)benzamide affects the reaction [the compound results in increased expression of HOXB5 mRNA]] (PMID 31711903)
- 4-(5-benzo(1,3)dioxol-5-yl-4-pyridin-2-yl-1H-imidazol-2-yl)benzamide promotes the reaction [the compound results in increased expression of HOXB7 mRNA] (PMID 31711903)
- [the compound co-treated with 4-(5-benzo(1,3)dioxol-5-yl-4-pyridin-2-yl-1H-imidazol-2-yl)benzamide] results in increased expression of HOXB9 mRNA (PMID 31711903)
- [4-(5-benzo(1,3)dioxol-5-yl-4-pyridin-2-yl-1H-imidazol-2-yl)benzamide co-treated with Tretinoin] inhibits the reaction [the compound results in increased expression of IHH mRNA] (PMID 31711903)
- 4-(5-benzo(1,3)dioxol-5-yl-4-pyridin-2-yl-1H-imidazol-2-yl)benzamide inhibits the reaction [the compound results in increased expression of IHH mRNA] (PMID 31711903)
- [the compound co-treated with 2,4-di-tert-butylphenol] results in decreased expression of MEOX1 mRNA (PMID 36682590)
- [the compound co-treated with 4-(5-benzo(1,3)dioxol-5-yl-4-pyridin-2-yl-1H-imidazol-2-yl)benzamide] results in increased expression of MEOX1 mRNA (PMID 31711903)
- Tretinoin inhibits the reaction [[the compound co-treated with 4-(5-benzo(1,3)dioxol-5-yl-4-pyridin-2-yl-1H-imidazol-2-yl)benzamide] results in increased expression of MEOX1 mRNA] (PMID 31711903)
- [the compound co-treated with 4-(5-benzo(1,3)dioxol-5-yl-4-pyridin-2-yl-1H-imidazol-2-yl)benzamide] results in increased expression of MESP2 mRNA (PMID 31711903)
- Tretinoin inhibits the reaction [[the compound co-treated with 4-(5-benzo(1,3)dioxol-5-yl-4-pyridin-2-yl-1H-imidazol-2-yl)benzamide] results in increased expression of MESP2 mRNA] (PMID 31711903)
- the compound inhibits the reaction [SC-66 compound results in decreased expression of MMP2 protein] (PMID 34687144)
- [4-(5-benzo(1,3)dioxol-5-yl-4-pyridin-2-yl-1H-imidazol-2-yl)benzamide co-treated with Tretinoin] inhibits the reaction [the compound results in increased expression of MPP1 mRNA] (PMID 31711903)
- 4-(5-benzo(1,3)dioxol-5-yl-4-pyridin-2-yl-1H-imidazol-2-yl)benzamide inhibits the reaction [the compound results in increased expression of MPP1 mRNA] (PMID 31711903)
- 4-(5-benzo(1,3)dioxol-5-yl-4-pyridin-2-yl-1H-imidazol-2-yl)benzamide promotes the reaction [the compound results in increased expression of MSGN1 mRNA] (PMID 31711903)
- Tretinoin inhibits the reaction [4-(5-benzo(1,3)dioxol-5-yl-4-pyridin-2-yl-1H-imidazol-2-yl)benzamide promotes the reaction [the compound results in increased expression of MSGN1 mRNA]] (PMID 31711903)
- [the compound co-treated with 2,4-di-tert-butylphenol] results in increased expression of NANOG mRNA (PMID 36682590)
- [the compound co-treated with 4-(5-benzo(1,3)dioxol-5-yl-4-pyridin-2-yl-1H-imidazol-2-yl)benzamide co-treated with Tretinoin] results in increased expression of NEUROG2 mRNA (PMID 31711903)
- [4-(5-benzo(1,3)dioxol-5-yl-4-pyridin-2-yl-1H-imidazol-2-yl)benzamide co-treated with Tretinoin] inhibits the reaction [the compound results in increased expression of NODAL mRNA] (PMID 31711903)
- 4-(5-benzo(1,3)dioxol-5-yl-4-pyridin-2-yl-1H-imidazol-2-yl)benzamide inhibits the reaction [the compound results in increased expression of NODAL mRNA] (PMID 31711903)
- the compound binds to and results in increased activity of NR1I2 protein (PMID 26259606)
- [the compound co-treated with 4-(5-benzo(1,3)dioxol-5-yl-4-pyridin-2-yl-1H-imidazol-2-yl)benzamide co-treated with Tretinoin] results in increased expression of OLIG3 mRNA (PMID 31711903)
- [the compound co-treated with 2,4-di-tert-butylphenol] results in decreased expression of PAX3 mRNA (PMID 36682590)
- [the compound co-treated with 4-(5-benzo(1,3)dioxol-5-yl-4-pyridin-2-yl-1H-imidazol-2-yl)benzamide co-treated with Tretinoin] results in increased expression of PAX3 mRNA (PMID 31711903)
- [the compound co-treated with 4-(5-benzo(1,3)dioxol-5-yl-4-pyridin-2-yl-1H-imidazol-2-yl)benzamide] results in increased expression of PAX3 mRNA (PMID 31711903)
- [4-(5-benzo(1,3)dioxol-5-yl-4-pyridin-2-yl-1H-imidazol-2-yl)benzamide co-treated with Tretinoin] promotes the reaction [the compound results in increased expression of PAX6 mRNA] (PMID 31711903)
- [the compound co-treated with 2,4-di-tert-butylphenol] results in increased expression of POU5F1 mRNA (PMID 36682590)
- the compound inhibits the reaction [SC-66 compound results in decreased expression of SNAI1 protein] (PMID 34687144)
- [4-(5-benzo(1,3)dioxol-5-yl-4-pyridin-2-yl-1H-imidazol-2-yl)benzamide co-treated with Tretinoin] inhibits the reaction [the compound results in increased expression of SOX17 mRNA] (PMID 31711903)
- 4-(5-benzo(1,3)dioxol-5-yl-4-pyridin-2-yl-1H-imidazol-2-yl)benzamide inhibits the reaction [the compound results in increased expression of SOX17 mRNA] (PMID 31711903)
- [4-(5-benzo(1,3)dioxol-5-yl-4-pyridin-2-yl-1H-imidazol-2-yl)benzamide co-treated with Tretinoin] inhibits the reaction [the compound results in decreased expression of SOX2 mRNA] (PMID 31711903)
- 4-(5-benzo(1,3)dioxol-5-yl-4-pyridin-2-yl-1H-imidazol-2-yl)benzamide promotes the reaction [the compound results in increased expression of TBX6 mRNA] (PMID 31711903)
- [the compound co-treated with 2,4-di-tert-butylphenol] results in decreased expression of TBX6 mRNA (PMID 36682590)
- Tretinoin inhibits the reaction [4-(5-benzo(1,3)dioxol-5-yl-4-pyridin-2-yl-1H-imidazol-2-yl)benzamide promotes the reaction [the compound results in increased expression of TBX6 mRNA]] (PMID 31711903)
- [the compound co-treated with 4-(5-benzo(1,3)dioxol-5-yl-4-pyridin-2-yl-1H-imidazol-2-yl)benzamide co-treated with Tretinoin] results in increased expression of TCF15 mRNA (PMID 31711903)
- [the compound co-treated with 4-(5-benzo(1,3)dioxol-5-yl-4-pyridin-2-yl-1H-imidazol-2-yl)benzamide] results in increased expression of TCF15 mRNA (PMID 31711903)
- [the compound co-treated with 4-(5-benzo(1,3)dioxol-5-yl-4-pyridin-2-yl-1H-imidazol-2-yl)benzamide] results in increased expression of UNCX mRNA (PMID 31711903)
- Tretinoin inhibits the reaction [[the compound co-treated with 4-(5-benzo(1,3)dioxol-5-yl-4-pyridin-2-yl-1H-imidazol-2-yl)benzamide] results in increased expression of UNCX mRNA] (PMID 31711903)
- the compound inhibits the reaction [SC-66 compound results in decreased expression of VIM protein] (PMID 34687144)
- 4-(5-benzo(1,3)dioxol-5-yl-4-pyridin-2-yl-1H-imidazol-2-yl)benzamide promotes the reaction [the compound results in increased expression of WNT3A mRNA] (PMID 31711903)
- [the compound co-treated with 4-(5-benzo(1,3)dioxol-5-yl-4-pyridin-2-yl-1H-imidazol-2-yl)benzamide co-treated with Tretinoin] results in increased expression of WNT3A mRNA (PMID 31711903)
- [the compound co-treated with 4-(5-benzo(1,3)dioxol-5-yl-4-pyridin-2-yl-1H-imidazol-2-yl)benzamide co-treated with Tretinoin] results in increased expression of WNT5A mRNA (PMID 31711903)
- [the compound co-treated with 4-(5-benzo(1,3)dioxol-5-yl-4-pyridin-2-yl-1H-imidazol-2-yl)benzamide] results in increased expression of WNT5A mRNA (PMID 31711903)

Effects on cell and tissue processes:
- [the compound co-treated with BMP4 protein co-treated with FGF10 protein co-treated with FGF7 protein co-treated with Tretinoin] results in increased bronchiole development, in Pharynx, Endoderm, Pluripotent Stem Cells (PMID 35267148)
- [the compound co-treated with BMP4 protein co-treated with FGF10 protein co-treated with FGF7 protein co-treated with Tretinoin] results in increased bud outgrowth involved in lung branching, in Pharynx, Endoderm, Pluripotent Stem Cells (PMID 35267148)
- [the compound co-treated with IWR-1 compound] results in increased cardiac muscle cell differentiation, in Embryo, Mammalian, Stem Cells (PMID 30510588)
- Triclosan inhibits the reaction [[the compound co-treated with IWR-1 compound] results in increased cardiac muscle cell differentiation], in Embryo, Mammalian, Stem Cells (PMID 30510588)
- the compound inhibits the reaction [KIF23 protein affects cell chemotaxis], in Breast, Cell Line, Tumor (PMID 34933054)
- the compound inhibits the reaction [SC-66 compound results in decreased cell chemotaxis], in Urinary Bladder, Cell Line, Tumor (PMID 34687144)
- the compound affects cell differentiation, in Embryo, Mammalian, Stem Cells (PMID 31711903)
- [the compound affects cell differentiation] which results in increased endodermal cell differentiation, in Embryo, Mammalian, Stem Cells (PMID 31711903)
- [the compound co-treated with 4-(5-benzo(1,3)dioxol-5-yl-4-pyridin-2-yl-1H-imidazol-2-yl)benzamide] affects cell differentiation, in Embryo, Mammalian, Stem Cells (PMID 31711903)
- [[the compound co-treated with 4-(5-benzo(1,3)dioxol-5-yl-4-pyridin-2-yl-1H-imidazol-2-yl)benzamide] affects cell differentiation] which results in increased paraxial mesoderm development, in Embryo, Mammalian, Stem Cells (PMID 31711903)
- [the compound co-treated with 4-(5-benzo(1,3)dioxol-5-yl-4-pyridin-2-yl-1H-imidazol-2-yl)benzamide co-treated with Tretinoin] affects cell differentiation, in Embryo, Mammalian, Stem Cells (PMID 31711903)
- [[the compound co-treated with 4-(5-benzo(1,3)dioxol-5-yl-4-pyridin-2-yl-1H-imidazol-2-yl)benzamide co-treated with Tretinoin] affects cell differentiation] which results in increased neural plate development, in Embryo, Mammalian, Stem Cells (PMID 31711903)
- [[the compound co-treated with 4-(5-benzo(1,3)dioxol-5-yl-4-pyridin-2-yl-1H-imidazol-2-yl)benzamide co-treated with Tretinoin] affects cell differentiation] which results in increased paraxial mesoderm development, in Embryo, Mammalian, Stem Cells (PMID 31711903)
- the compound inhibits the reaction [AHR protein results in decreased cell migration], in Lung, Cell Line, Tumor (PMID 27752740)
- the compound inhibits the reaction [SC-66 compound results in decreased cell migration], in Urinary Bladder, Cell Line, Tumor (PMID 34687144)
- the compound inhibits the reaction [KIF23 protein affects cell population proliferation], in Breast, Cell Line, Tumor (PMID 34933054)
- the compound inhibits the reaction [SC-66 compound results in decreased cell population proliferation], in Urinary Bladder, Cell Line, Tumor (PMID 34687144)
- the compound inhibits the reaction [celastrol results in decreased cellular metabolic process], in HCT116 Cells (PMID 31715269)
- the compound inhibits the reaction [celastrol results in decreased cellular metabolic process], in HT29 Cells (PMID 31715269)
- the compound promotes the reaction [SC-66 compound results in decreased cellular metabolic process], in Urinary Bladder, Cell Line, Tumor (PMID 34687144)
- [the compound co-treated with BMP4 protein co-treated with FGF10 protein co-treated with FGF7 protein co-treated with Tretinoin] results in increased determination of ventral identity, in Pharynx, Endoderm, Pluripotent Stem Cells (PMID 35267148)
- [the compound co-treated with IWR-1 compound] results in increased heart contraction, in Embryo, Mammalian, Stem Cells (PMID 30510588)
- Triclosan inhibits the reaction [[the compound co-treated with IWR-1 compound] results in increased heart contraction], in Embryo, Mammalian, Stem Cells (PMID 30510588)
- [the compound co-treated with IWR-1 compound] results in increased heart formation, in Embryo, Mammalian, Stem Cells (PMID 30510588)
- Triclosan inhibits the reaction [[the compound co-treated with IWR-1 compound] results in increased heart formation], in Embryo, Mammalian, Stem Cells (PMID 30510588)
- [FGF4 protein co-treated with the compound] results in increased hindgut development, in Pluripotent Stem Cells, Colon, Spheroids, Cellular (PMID 33263786)
- [[FGF4 protein co-treated with the compound] results in increased hindgut development] which results in increased expression of CDX2 mRNA, in Pluripotent Stem Cells, Colon, Spheroids, Cellular (PMID 33263786)
- [the compound co-treated with BMP4 protein co-treated with FGF10 protein co-treated with FGF7 protein co-treated with Tretinoin] results in increased lung alveolus development, in Pharynx, Endoderm, Pluripotent Stem Cells (PMID 35267148)
- [the compound co-treated with mirdametinib co-treated with Tretinoin co-treated with NOG protein co-treated with FGF7 protein co-treated with BMP7 protein] results in increased lung epithelium development, in Endoderm, Cells, Cultured (PMID 29143419)
- [the compound co-treated with BMP4 protein co-treated with FGF10 protein co-treated with FGF7 protein co-treated with Tretinoin] results in increased positive regulation of branching involved in lung morphogenesis, in Pharynx, Endoderm, Pluripotent Stem Cells (PMID 35267148)
- the compound results in increased positive regulation of canonical Wnt signaling pathway, in Kidney, Cell Line, Tumor (PMID 26259606)
- [[ascorbate-2-phosphate co-treated with the compound co-treated with XAV939 co-treated with BMP4 protein] co-treated with [INHBA protein binds to INHBA protein]] results in increased positive regulation of cardiac muscle cell differentiation, in Induced Pluripotent Stem Cells (PMID 34480604)
- [the compound co-treated with IWP-2 compound] results in increased positive regulation of cardiac muscle cell differentiation, in Induced Pluripotent Stem Cells, Cells, Cultured (PMID 29305325)
- the compound results in increased positive regulation of cardiac muscle cell differentiation, in Induced Pluripotent Stem Cells, Cells, Cultured (PMID 32112805)
- [[Ascorbic Acid co-treated with the compound co-treated with XAV939 co-treated with BMP4 protein co-treated with FGF1 protein co-treated with WNT3A protein co-treated with HGF protein] co-treated with [INHBA protein binds to INHBA protein]] results in increased positive regulation of hepatocyte differentiation, in Induced Pluripotent Stem Cells (PMID 34480604)
- [the compound co-treated with BMP4 protein co-treated with FGF10 protein co-treated with FGF7 protein co-treated with Tretinoin] results in increased positive regulation of macrophage differentiation, in Pharynx, Endoderm, Pluripotent Stem Cells (PMID 35267148)
- [4-(2-(5,6,7,8-tetrahydro-5,5,8,8-tetramethyl-2-naphthalenyl)-1-propenyl)benzoic acid co-treated with the compound co-treated with 3-(4-pyridyl)-1H-indole co-treated with Hydrocortisone co-treated with EGF protein co-treated with FGF9 protein] results in increased positive regulation of nephron tubule epithelial cell differentiation, in Induced Pluripotent Stem Cells (PMID 34480604)
- [the compound co-treated with BMP4 protein co-treated with FGF10 protein co-treated with FGF7 protein co-treated with Tretinoin] results in increased type II pneumocyte differentiation, in Pharynx, Endoderm, Pluripotent Stem Cells (PMID 35267148)
- [the compound co-treated with BMP4 protein co-treated with FGF10 protein co-treated with FGF7 protein co-treated with Tretinoin] results in increased type I pneumocyte differentiation, in Pharynx, Endoderm, Pluripotent Stem Cells (PMID 35267148)

Compound: Chir 99021 (MeSH C473711)
